Regulated operon: mecA
Organism: Bacillus subtilis 168
Source: DBTBS 4.1

Genes
Genes Synonyms Direction Genome position Function COG ID
mecA
+ 1229068..1229724 COG4862OTN

Operon evidence: Genome analysis
Reference: Kong L, et al. (1993)

Promoters

Binding factor Regulation Location Absolute position Binding seq.(cis-element) Experimental evidence
SigA Promoter -48:+17 1228967..1229031 AAGGTTAAGATGTGGACGGAATGGGTAAAGTGTAGTAAAGTACAATTAATCGGGAGCTTAGATGT Kong L, et al. (1993): PE

Terminator

Terminator sequence Absolute position Position from stop codon Free energy [kcal/mol] Downstream of
GCAAACCGATTTCCTTCCGGAAATCGGTTTTTTTTATGCACG
     >>>>>>>>>    <<<<<<<<<
1229729..1229750
5..26
-15.1
mecA
